Molecular Pathways: Aspirin and Wnt Signaling—A Molecularly Targeted Approach to Cancer Prevention and Treatment
PMC4383688

Text mining of the figure suggests these Homo sapiens genes: LRP6, LRP5, CTNNB1, APC, TCF7L2, MYC
